CNOT8: innate immunity interactions
Curated in InnateDB. Organism: Homo sapiens.

BTG1 interacts with CNOT8 (physical association). two hybrid, PMID 21900206; two hybrid, PMID 25416956
CNOT8 interacts with ELAVL1 (physical association; CNOT8 rna). anti bait coimmunoprecipitation, epithelial cell, cervical cancer cell line, PMID 19322201
CNOT8 interacts with STAT1 (physical association). anti bait coimmunoprecipitation, epithelial cell, breast adenocarcinoma cell line, PMID 23386060; proximity ligation assay, epithelial cell, breast adenocarcinoma cell line, PMID 23386060